Alanine--tRNA ligase, mitochondrial (Alanyl-tRNA synthetase 2, mitochondrial, AARS2, UniProt F1MKA6)

Organism: not recorded
Cofactors: Zinc (II) ion

Reactions catalysed:
Adenosine triphosphate + L-Alanine + tRNA(Ala) => Adenosine monophosphate + Pyrophosphate + L-Alanyl-tRNA(Ala)

Function:
Catalyzes the attachment of alanine to tRNA(Ala) in a two-step reaction: alanine is first activated by ATP to form Ala-AMP and then transferred to the acceptor end of tRNA(Ala). Also edits incorrectly charged tRNA(Ala) via its editing domain.